Drug group: Tofacitinib
KEGG drug group DG00742

Class:
- Anti-inflammatory
- DG01985  Disease modifying anti-rheumatic drug (DMARD)
- DG02020  JAK inhibitor
- Metabolizing enzyme substrate
- DG01639  CYP2C19 substrate
- DG01633  CYP3A/CYP3A4 substrate
- DG02913  CYP3A4 substrate

Members:
- D09970  Tofacitinib (USAN)
- D09783  Tofacitinib citrate (JAN/USAN)  <JP/US>

Comment:
- ATC code: L04AA29
